microRNA: hsa-miR-586
Species: Homo sapiens
Database: miRTarBase
Content: experimentally tested microRNA to target interactions; genes are those of the organism named

Weak evidence from HITS-CLIP, PMID 19536157 (4):
COMMD3-BMI1, TRIM27, BMI1, DMXL1

Weak evidence from HITS-CLIP, PMID 23313552 (4):
- C1orf52 (chromosome 1 open reading frame 52)
- CHTOP (chromatin target of PRMT1)
- WASL (WASP like actin nucleation promoting factor)
- ZNF791 (zinc finger protein 791)

Weak evidence from HITS-CLIP, PMID 23824327 (12):
MMADHC, TNFAIP3, FSIP2, GRIK3, PRKX, ITIH5, FBXL20, LILRA2, FOXG1, YAE1, GCNT1, LZIC

Weak evidence from HITS-CLIP, PMID 27418678 (4):
ADAM12, CBX3, PAX4, SCYL3

Weak evidence from PAR-CLIP, HITS-CLIP, PMID 21572407 (3):
ULK1 TECRL ACSL4

Weak evidence from PAR-CLIP, PMID 20371350 (9):
- BASP1 (brain abundant membrane attached signal protein 1)
- GPR137B (G protein-coupled receptor 137B)
- GXYLT2 (glucoside xylosyltransferase 2)
- NOM1 (nucleolar protein with MIF4G domain 1)
- RBM12B (RNA binding motif protein 12B)
- RPL7L1 (ribosomal protein L7 like 1)
- SHLD2 (shieldin complex subunit 2)
- ZFHX2 (zinc finger homeobox 2)
- ZNF678 (zinc finger protein 678)

Weak evidence from PAR-CLIP, PMID 21572407 (16):
CD164, DNAJB4, ERRFI1, KCNJ2, LINC00955, LYRM2, MZT1, PAPOLG, PDCD10, PLP1, RAC1, VGLL2, WBP4, YWHAH, YY1, ZNF223

Weak evidence from PAR-CLIP, PMID 22012620 (2):
- CD2AP (CD2 associated protein)
- GPR173 (G protein-coupled receptor 173)

Weak evidence from PAR-CLIP, PMID 22100165 (4):
TLR7, TRIM38, UBASH3B, ZNF439

Weak evidence from PAR-CLIP, PMID 22291592 (2):
ZBED3 ARHGAP15

Weak evidence from PAR-CLIP, PMID 23446348 (18):
- GTF2F1 (general transcription factor IIF subunit 1)
- RBM33 (RNA binding motif protein 33)
- TRIM23 (tripartite motif containing 23)
- ENTHD1 (ENTH domain containing 1)
- IMPG2 (interphotoreceptor matrix proteoglycan 2)
- ABHD18 (abhydrolase domain containing 18)
- DTX4 (deltex E3 ubiquitin ligase 4)
- WTAP (WT1 associated protein)
- EHD3 (EH domain containing 3)
- ZNF12 (zinc finger protein 12)
- RAMAC (RNA guanine-7 methyltransferase activating subunit)
- PHF7 (PHD finger protein 7)
- COPS8 (COP9 signalosome subunit 8)
- KCNK12 (potassium two pore domain channel subfamily K member 12)
- THSD7A (thrombospondin type 1 domain containing 7A)
- NPM1 (nucleophosmin 1)
- CALM1 (calmodulin 1)
- SERINC3 (serine incorporator 3)

Weak evidence from PAR-CLIP, PMID 23592263 (11):
- DICER1 (dicer 1, ribonuclease III)
- NEK7 (NIMA related kinase 7)
- OXR1 (oxidation resistance 1)
- RBM12 (RNA binding motif protein 12)
- SETX (senataxin)
- SH3RF1 (SH3 domain containing ring finger 1)
- SMIM13 (small integral membrane protein 13)
- TM4SF1 (transmembrane 4 L six family member 1)
- UGCG (UDP-glucose ceramide glucosyltransferase)
- ZFP36 (ZFP36 zinc finger CCCH-type)
- ZIC5 (Zic family zinc finger 5)

Weak evidence from PAR-CLIP, PMID 26701625 (3):
MYC RPAP1 SLC7A5

Weak evidence from PAR-CLIP, PMID 27292025 (1):
TNS1
